General metabolic pathway for phosphor(n)amidate ProTides
Phosphoramidates and phosphonamidates (ProTides) with antiviral activity. Magdalena Slusarczyk, et al. Antivir Chem Chemother. 2018;26:2040206618775243. PMC5971382, F5
